Type: chemical
Organism: Homo sapiens

Targets:
1. [this chemical] down-regulates the activity of OPRD1 by chemical inhibition. PMID 19282177
2. [this chemical] down-regulates the activity of OPRK1 by chemical inhibition. PMID 19282177
3. [this chemical] down-regulates the activity of OPRM1 by chemical inhibition. PMID 19282177

Regulator: methylnaltrexone
Identifier: CHEBI:136007